Ortholog: type I protein arginine methyltransferase
KEGG ortholog K11437
Symbol: PRMT6
EC: 2.1.1.319

Reactions catalysed
S-Adenosyl-L-methionine + Protein-L-arginine <=> S-Adenosyl-L-homocysteine + Protein N(omega)-methyl-L-arginine (R11216)
S-Adenosyl-L-methionine + Protein N(omega)-methyl-L-arginine <=> S-Adenosyl-L-homocysteine + Protein N(omega),N(omega)-dimethyl-L-arginine (R11217)
2 S-Adenosyl-L-methionine + Protein-L-arginine <=> 2 S-Adenosyl-L-homocysteine + Protein N(omega),N(omega)-dimethyl-L-arginine (R11219)

Functional classification
KEGG Orthology (KO) > Brite Hierarchies > Protein families: genetic information processing > Chromosome and associated proteins
Enzymes > 2. Transferases > 2.1  Transferring one-carbon groups > 2.1.1  Methyltransferases > 2.1.1.319  type I protein arginine methyltransferase
Chromosome and associated proteins > Eukaryotic type > Histone modification proteins > HMTs (histone methyltransferases) > PRMTs (protein arginine metyltransferases)

Genes in model organisms
Homo sapiens (human): PRMT6
Mus musculus (house mouse): Prmt6
Drosophila melanogaster (fruit fly): Art8
Arabidopsis thaliana (thale cress): PRMT6
Rattus norvegicus (rat): Prmt6
Danio rerio (zebrafish): prmt6
Oryza sativa japonica (Japanese rice): B1288B10.2, 9268644

Cross-references
GO: 0016274

References
Guccione E et al. Methylation of histone H3R2 by PRMT6 and H3K4 by an MLL complex are mutually exclusive. Nature 449:933-7 (2007) doi:10.1038/nature06166
